Organism: Desulfotalea psychrophila (strain LSv54 / DSM 12343)

Member: Cytochrome c-552, gene nrfA (DP0344), UniProt Q6ARF1, EC 1.7.2.2
  6 Fe(III)-[cytochrome c] + NH4(+) + 2 H2O = 6 Fe(II)-[cytochrome c] + nitrite + 8 H(+) [RHEA:13089]
  Cofactors: Ca(2+), heme c
  Location: Periplasm
  Evidence for the pathway: by sequence model

Pathway: nitrate reduction (assimilation) (nitrogen metabolism) in Desulfotalea psychrophila (strain LSv54 / DSM 12343).
